EC 1.3.1.B7: (3E)-3-[(4S)-4-hydroxycyclohex-2-en-1-yl]-2-oxopropanoate reductase [NAD(P)H] (BRENDA)
Reaction: 3-[(1R,4S)-4-hydroxycyclohex-2-en-1-yl]-2-oxopropanoate + NAD(P)+ = 3-[(4S)-4-hydroxycyclohex-2-en-1-yl]-2-oxopropanoate + NAD(P)H + H+
Class: Oxidoreductases > Acting on the CH-CH group of donors > With NAD+ or NADP+ as acceptor
Synonyms: BacG, YwfH

Protein:
- Bacillus subtilis [Rajavel 2013]
- bacG (P39644); Bacillus subtilis, Bacillus subtilis 168 [Mahlstedt 2010, Parker 2012]
- RBAM_034870 (A7Z9Z0); Bacillus amyloliquefaciens, Bacillus amyloliquefaciens FZB42 [Mariappan 2012]

Natural substrates and products:
- (3E)-3-[(4S)-4-hydroxycyclohex-2-en-1-yl]-2-oxopropanoate + NADH + H+ -> 3-[(1R,4S)-4-hydroxycyclohex-2-en-1-yl]-2-oxopropanoate + NAD+; Bacillus subtilis, Bacillus subtilis 168 [Parker 2012]
- (3E)-3-[(4S)-4-hydroxycyclohex-2-en-1-yl]-2-oxopropanoate + NADH + H+ -> 3-[(1R,4S)-4-hydroxycyclohex-2-en-1-yl]-2-oxopropanoate + NAD+ (the enzyme from the bacterium Bacillus subtilis is involved in the biosynthesis of the nonproteinogenic amino acid tetrahydrotyrosine a component of the dipeptide antibiotic bacilysin); Bacillus subtilis, Bacillus subtilis 168 [Mahlstedt 2010]

Substrates and products:
- (3E)-3-[(4S)-4-hydroxycyclohex-2-en-1-yl]-2-oxopropanoate + NADH + H+ -> 3-[(1R,4S)-4-hydroxycyclohex-2-en-1-yl]-2-oxopropanoate + NAD+; Bacillus subtilis, Bacillus subtilis 168 [Mahlstedt 2010]
- (3E)-3-[(4S)-4-hydroxycyclohex-2-en-1-yl]-2-oxopropanoate + NADH + H+ -> 3-[(1R,4S)-4-hydroxycyclohex-2-en-1-yl]-2-oxopropanoate + NAD+ (the enzyme is involved in the biosynthesis of the antibiotic bacilysin); Bacillus subtilis, Bacillus subtilis 168 [Parker 2012]
- (3E)-3-[(4S)-4-hydroxycyclohex-2-en-1-yl]-2-oxopropanoate + NADPH + H+ -> 3-[(1R,4S)-4-hydroxycyclohex-2-en-1-yl]-2-oxopropanoate + NADP+; Bacillus subtilis [Rajavel 2013]

KM:
- 0.178 mM for NADPH (pH and temperature not specified in the publication, wild-type enzyme); Bacillus subtilis [Rajavel 2013]
- 0.365 mM for NADPH (pH and temperature not specified in the publication, mutant enzyme K113A); Bacillus subtilis [Rajavel 2013]
- 323 mM for NADPH (pH and temperature not specified in the publication, mutant enzyme S250A); Bacillus subtilis [Rajavel 2013]
- 345 mM for NADPH (pH and temperature not specified in the publication, mutant enzyme N158A); Bacillus subtilis [Rajavel 2013]
- 528 mM for NADPH (pH and temperature not specified in the publication, mutant enzyme Y117A); Bacillus subtilis [Rajavel 2013]
- 614 mM for NADPH (pH and temperature not specified in the publication, mutant enzyme S155A); Bacillus subtilis [Rajavel 2013]

kcat:
- 0.0344 s-1 for NADPH (pH and temperature not specified in the publication, wild-type enzyme); Bacillus subtilis [Rajavel 2013]
- 0.143 s-1 for NADPH (pH and temperature not specified in the publication, mutant enzyme N158A); Bacillus subtilis [Rajavel 2013]
- 0.146 s-1 for NADPH (pH and temperature not specified in the publication, mutant enzyme K113A); Bacillus subtilis [Rajavel 2013]
- 0.175 s-1 for NADPH (pH and temperature not specified in the publication, mutant enzyme Y117A); Bacillus subtilis [Rajavel 2013]
- 0.216 s-1 for NADPH (pH and temperature not specified in the publication, mutant enzyme S155A); Bacillus subtilis [Rajavel 2013]
- 0.286 s-1 for NADPH (pH and temperature not specified in the publication, mutant enzyme S250A); Bacillus subtilis [Rajavel 2013]

kcat/KM:
- 0.033 mM-1 s-1 for NADPH (pH and temperature not specified in the publication, mutant enzyme Y117A); Bacillus subtilis [Rajavel 2013]
- 0.035 mM-1 s-1 for NADPH (pH and temperature not specified in the publication, mutant enzyme S155A); Bacillus subtilis [Rajavel 2013]
- 0.04 mM-1 s-1 for NADPH (pH and temperature not specified in the publication, mutant enzyme K113A); Bacillus subtilis [Rajavel 2013]
- 0.042 mM-1 s-1 for NADPH (pH and temperature not specified in the publication, mutant enzyme N158A); Bacillus subtilis [Rajavel 2013]
- 0.089 mM-1 s-1 for NADPH (pH and temperature not specified in the publication, mutant enzyme S250A); Bacillus subtilis [Rajavel 2013]
- 0.193 mM-1 s-1 for NADPH (pH and temperature not specified in the publication, wild-type enzyme); Bacillus subtilis [Rajavel 2013]

Function:
- metabolism (transcription of the bac operon and of the ywfH gene in Bacillus amyloliquefaciens FZB42 is positively controlled by the DegU global regulator protein); Bacillus amyloliquefaciens [Mariappan 2012]
- physiological function (the enzyme from the bacterium Bacillus subtilis is involved in the biosynthesis of the nonproteinogenic amino acid tetrahydrotyrosine a component of the dipeptide antibiotic bacilysin); Bacillus subtilis [Mahlstedt 2010]
- physiological function (the enzyme is involved in biosynthesis of bacilysin, a nonribosomally synthesized dipeptide antibiotic composed of L -alanine and L -anticapsin); Bacillus amyloliquefaciens [Mariappan 2012]
- physiological function (the enzyme is involved in the biosynthesis of the antibiotic bacilysin); Bacillus subtilis [Parker 2012]

Variants:
- K113A (kcat/Km is 4.9fold lower than the wild-type value); Bacillus subtilis [Rajavel 2013]
- N158A (kcat/Km is 4.6fold lower than the wild-type value); Bacillus subtilis [Rajavel 2013]
- S155A (kcat/Km is 5.5fold lower than the wild-type value); Bacillus subtilis [Rajavel 2013]
- S250A (kcat/Km is 2.2fold lower than the wild-type value); Bacillus subtilis [Rajavel 2013]
- Y117A (kcat/Km is 5.8fold lower than the wild-type value); Bacillus subtilis [Rajavel 2013]

Subunits:
- dimer (2 * 31000); Bacillus subtilis [Rajavel 2013]

Molecular weight:
- 31000 Da (2 * 31000); Bacillus subtilis [Rajavel 2013]
- 61500 Da (analytical size-exclusion chromatography); Bacillus subtilis [Rajavel 2013]

pH optimum:
- 8 (assay at); Bacillus subtilis [Mahlstedt 2010, Parker 2012]

Crystal structure:
- crystal structure of YwfH is determined in three conformational states. These represent apo YwfH, the YwfH/NADPH complex and an apo-like form; Bacillus subtilis [Rajavel 2013]

Cloning:
- expression in Escherichia coli; Bacillus subtilis [Rajavel 2013, Mahlstedt 2010]

Names used:
- BacG; Bacillus subtilis [Rajavel 2013, Parker 2012]
- YwfH; Bacillus subtilis, Bacillus amyloliquefaciens [Rajavel 2013, Mahlstedt 2010, Mariappan 2012]

References:
[Rajavel 2013] Rajavel, M.; Perinbam, K.; Gopal, B. Structural insights into the role of Bacillus subtilis YwfH (BacG) in tetrahydrotyrosine synthesis (2013), Acta Crystallogr. Sect. D, 69, 324-332.
[Mahlstedt 2010] Mahlstedt, S.A.; Walsh, C.T. Investigation of anticapsin biosynthesis reveals a four-enzyme pathway to tetrahydrotyrosine in Bacillus subtilis (2010), Biochemistry, 49, 912-923.
[Parker 2012] Parker, J.B.; Walsh, C.T. Stereochemical outcome at four stereogenic centers during conversion of prephenate to tetrahydrotyrosine by BacABGF in the bacilysin pathway (2012), Biochemistry, 51, 5622-5632.
[Mariappan 2012] Mariappan, A.; Makarewicz, O.; Chen, X.H.; Borriss, R. Two-component response regulator DegU controls the expression of bacilysin in plant-growth-promoting bacterium Bacillus amyloliquefaciens FZB42 (2012), J. Mol. Microbiol. Biotechnol., 22, 114-125.